Reaction: a 1-O-alkyl-2-acetyl-sn-glycerol + phosphate = 2-Acetyl-1-alkyl-sn-glycero-3-phosphate + H2O
Not balanced or not checked.
Compounds:
- a 1-O-alkyl-2-acetyl-sn-glycerol (MNXM730083; chebi:16291), C5H9O4*, charge 0, SMILES [*]OC[C@H](CO)OC(C)=O
- phosphate (MNXM9; chebi:43474), HO4P, charge -2, SMILES [H]OP(=O)([O-])[O-]
- 2-Acetyl-1-alkyl-sn-glycero-3-phosphate (MNXM733112; seedM:cpd11835), C5H8O7P*, charge -2, SMILES [*]OC[C@H](COP(=O)([O-])[O-])OC(C)=O
- H2O (WATER; mnx:WATER), H2O, charge 0, SMILES [H]O[H]

The same reaction in each source database:
- ModelSEED: H2O + 2-Acetyl-1-alkyl-sn-glycero-3-phosphate = Phosphate + 1-Alkyl-2-acetyl-sn-glycerol

Names: 1-Alkyl-2-acetyl-sn-glycero-3-phosphate phosphohydrolase; R03454; alkylacetylglycerophosphatase
EC numbers: 3.1.3.59 (alkylacetylglycerophosphatase)
Source identifiers: ModelSEED rxn06385
MetaNetX MNXR148170
